Text mining of the figure suggests these Homo sapiens genes: SLC25A15, UCP1, ATP8A2, WDTC1, UCP3, FNDC5, ATP1A1, ATP1A2, ATP1A3, ATP1A4, ATP1B1, ATP1B2, ATP1B3, ATP1B4, TBK1, DNAH8, DIO1, DIO2, DIO3, EEF1B2P2, BHLHE22, ATP2A1, ATP2A2, ATP2A3, CAMP

Caption: Molecular mechanisms of heat production in cells. A) Shivering thermogenesis: This process is initiated by a short period of cold perception. This results in an activity of striated muscle cells, which produce irisin and uncoupling protein 3 (UCP3). Production of irisin leads to increased mitochondrial biogenesis, increased UCP3 expression by striated muscle cells, and, eventually, the initiation of the process of browning of white adipocytes.UCP3 inhibits the production of reactive oxygen species in mitochondria, whose numbers and activity in striated muscle cells are increased.[ 38 ] B) Nonshivering thermogenesis: This highly complex process occurs only in brown adipocytes activated by noradrenaline due to prolonged exposure to cold. Cyclic adenosine monophosphate (cAMP) is produced in the signaling pathway leading from the β3‐adrenergic receptor. cAMP contributes to the deiodinase II expression. This enzyme converts thyroxin (T4) to triiodothyronine (T3), which regulates the expression of uncoupling protein 1 (UCP1).[ 39 ] UCP1 is the crucial molecule of non‐shivering thermogenesis, as it ensures heat production on the inner mitochondrial membrane, where it can uncouple the energy of the proton gradient from ATP production. cAMP also stimulates the production of free fatty acids (FFA) from lipids stored in droplets. FFA is the energy source in the β‐oxidation of fatty acids in the mitochondrial matrix.[ 40 ] C) The activities of ion pumps localized on membranes ER/SR–endoplasmic reticulum/sarcoplasmic reticulum, WA–white adipocyte
Paper: Exploring the Frontiers of Cell Temperature Measurement and Thermogenesis. Hanliang Zhu, et al. Adv Sci (Weinh). 2025 Jan;12(1). PMC11714221, F1
Pathway figure: Molecular mechanisms of heat production in cells
